uncarine C
Homo sapiens, Comparative Toxicogenomics Database, MeSH C431785

Effects on cell and tissue processes:
- [CDKN2A protein results in decreased cell cycle] inhibits the reaction [uncarine C results in increased apoptotic process], in T-Lymphocytes, Cell Line, Tumor (PMID 16445836)
- uncarine C results in increased apoptotic process, in T-Lymphocytes, Cell Line, Tumor (PMID 16445836)
- uncarine C results in decreased cell population proliferation, in T-Lymphocytes, Cell Line, Tumor (PMID 16445836)
